JNM1 (SGD:S000004908)
Organism: Saccharomyces cerevisiae S288C
Type: Gene Ontology causal activity model

Annotated activities:
- JNM1 acts in nuclear migration [mutant phenotype: PMID 8138567]
- JNM1 acts in establishment of mitotic spindle orientation [mutant phenotype: PMID 8138567]
- JNM1 has structural constituent of cytoskeleton [direct assay: PMID 9658168]
Other statements:
- JNM1 (part of dynactin complex) [direct assay: PMID 9658168]